Compound: Pulcherriminic acid
KEGG compound C20515
Also called: 2,5-Dihydroxy-3,6-bis(2-methylpropyl)pyrazine bis-N-oxide

[Properties]
* Formula: C12H20N2O4
* Exact mass: 256.1423
* Mol weight: 256.2982

[Reactions]
* Cyclo(L-leucyl-L-leucyl) + 6 Reduced ferredoxin + 3 Oxygen <=> Pulcherriminic acid + 6 Oxidized ferredoxin + 4 H2O (R10322, EC 1.14.15.13)

[Cross-references]
* CAS: 957-86-8
* PubChem: 172232264
